EC 1.3.99.5: 3-oxo-5alpha-steroid 4-dehydrogenase (acceptor) (BRENDA) (part 1 of 6)
Reaction: a 3-oxo-5alpha-steroid + acceptor = a 3-oxo-DELTA4-steroid + reduced acceptor
Class: Oxidoreductases > Acting on the CH-CH group of donors > With unknown physiological acceptors
Synonyms: 3-keto-DELTA4-steroid-5 alpha-reductase, 3-ketosteroid-DELTA4(5alpha)-dehydrogenase, 3-oxo-5alpha-steroid DELTA4-dehydrogenase, 3-oxo-steroid-4-ene dehydrogenase, 3-oxosteroid DELTA4-dehydrogenase, 4-ene-3-ketosteroid-5alpha-oxidoreductase, 5 alpha-SR2, 5-alpha reductase II, 5alpha reductase, 5alpha-R, 5alpha-R1, 5alpha-reductase, 5alpha-reductase II, 5alpha-reductase type 1, 5alpha-reductase type 2, 5alpha-reductase type II, 5alpha-reductase type1, 5alpha-reductase type2, 5alphaR1, 5alphaR2, 5AR2, dehydrogenase, 3-oxo-5alphasteroid DELTA4-, DELTA4(5alpha)DH, DELTA4-3-keto steroid 5alpha-reductase, DELTA4-3-ketosteroid 5alpha-oxidoreductase, DELTA4-3-oxo steroid reductase, DELTA4-3-oxosteroid-5alpha-reductase, DELTA4-5alpha-dehydrogenase, NADPH-dependent 5alpha-reductase enzyme, r5alphaR1, S5alphaRI, S5alphaRII, S5AR, SRD5A1, SRD5A2, SRD5alpha, steroid 5-alpha reductase type 2, steroid 5-alpha-reductase, steroid 5-alpha-reductase type 2, steroid 5alpha-reductase, steroid 5alpha-reductase type 1, steroid 5alpha-reductase type 2, steroid 5alpha-reductase type II, steroid DELTA4-5alpha-reductase, steroid-5alpha-reductase, testosterone 5alpha-reductase, type 1 5alpha-reductase, type 2 5alpha-reductase, type I 5alpha-reductase, type II 5alpha-reductase
KEGG pathways: Microbial metabolism in diverse environments; Steroid hormone biosynthesis
MetaCyc pathways: allopregnanolone biosynthesis; androgen biosynthesis; androstenedione degradation II (anaerobic); digitoxigenin biosynthesis; testosterone and androsterone degradation to androstendione (aerobic)
BRENDA pathways: androgen and estrogen metabolism

Protein in Homo sapiens: studied in [Woelfling 2004, Park Jun-Seon 2006, Titus 2005, Elzanaty 2006, Festuccia 2005, Lou 2005, Baldinotti 2008, Amory 2008, Tóth 1996, Kim 2009, Gupta 2010, Aggarwal 2010b, Park 2006, Kim 2014, Li 2013]; patients with hirsutism [Skalba 2006]; Korean sisters with male pseudohermaphroditism [Kim Sung Hoo 2006]; isoforms 1 and 2 [Salem 2006]; patients with clinically localized prostate cancer [Gleave 2006]; SRD5A2 (P31213) (gene SRD5A2; Ecuadorian population, gene SRD5A2) [Paz-y-Min 2009]; SRD5A2 (P31213) (gene SRD5A2; isozymes SRD5alpha1, SRD5alpha2, and SRD5alpha3) [Langlois 2010]; SRD5A2 (P31213) (gene SRD5A2; gene SRD5A2) [Ko 2010]; SRD5A1 (P18405), SRD5A2 (P31213) (SRD5A1 (P18405): gene SRD5A1; SRD5A2 (P31213): gene SRD5A2) [Thomas 2009]; SRD5A1 (P18405), SRD5A2 (P31213) (SRD5A1 (P18405): gene SRD5A1; gene SRD5A1; SRD5A2 (P31213): gene SRD5A2; gene SRD5A2) [Aggarwal 2010a]
Natural substrates and products in Homo sapiens: testosterone + reduced acceptor -> 5alpha-dihydrotestosterone + acceptor [Amory 2008, Park 2006, Kim 2014, Li 2013]; dihydrotestosterone + NADP+ <=> testosterone + NADPH + H+ (the enzyme performs conversion of testosterone to dihydrotestosterone) [Kim 2009]; 5alpha-dihydrotestosterone + NADP+ <=> testosterone + NADPH + H+ (the enzyme performs conversion of testosterone to 5alpha-dihydrotestosterone) [Aggarwal 2010a, Aggarwal 2010b]
Substrates and products in Homo sapiens: testosterone + NADPH + H+ -> dihydrotestosterone + NADP+ [Woelfling 2004]; 1-androstene-3,17-dione + acceptor -> 1,4-androstadiene-3,17-dione + reduced reduced acceptor [Salem 2006]; testosterone + reduced acceptor -> 5alpha-dihydrotestosterone + acceptor [Salem 2006]; testosterone + NADPH + H+ -> 5alpha-dihydrotestosterone + NADP+ [Tóth 1996]; dihydrotestosterone + NADP+ <=> testosterone + NADPH + H+ [Kim 2009]; 5alpha-dihydrotestosterone + NADP+ <=> testosterone + NADPH + H+ [Aggarwal 2010a, Aggarwal 2010b]
Cofactors in Homo sapiens: NADP+ [Aggarwal 2010a, Aggarwal 2010b]; NADPH [Aggarwal 2010a, Aggarwal 2010b]
Activators (+) in Homo sapiens: no regulation of enzyme isoform I expression by 1alpha,25-dihydroxyvitamin D3 [Lou 2005]
Inhibitors (-) in Homo sapiens: (17beta)-17-(2-oxo-3-phenyl-1,3-oxazinan-6-yl)androst-4-en-3-one [Woelfling 2004]; (17beta)-17-[3-(4-bromophenyl)-2-oxo-1,3-oxazinan-6-yl]androst-4-en-3-one [Woelfling 2004, Aggarwal 2010a]; (17beta)-17-[3-(4-chlorophenyl)-2-oxo-1,3-oxazinan-6-yl]androst-4-en-3-one [Woelfling 2004, Aggarwal 2010a]; (17beta)-17-[3-(4-ethoxyphenyl)-2-oxo-1,3-oxazinan-6-yl]androst-4-en-3-one [Woelfling 2004, Aggarwal 2010a]; (17beta)-17-[3-(4-ethylphenyl)-2-oxo-1,3-oxazinan-6-yl]androst-4-en-3-one [Woelfling 2004, Aggarwal 2010a]; (17beta)-17-[3-(4-methoxyphenyl)-2-oxo-1,3-oxazinan-6-yl]androst-4-en-3-one [Woelfling 2004, Aggarwal 2010a]; finasteride [Woelfling 2004, Kim 2009, Gupta 2010]; kaempferol inhibition of both isoforms I and II [Park Jun-Seon 2006]; MK386 (significant decrease in cell proliferation of enzyme-positive prostate cancer cell lines) [Festuccia 2005]; MK906 (significant decrease in cell proliferation of enzyme-positive prostate cancer cell lines) [Festuccia 2005]; 3-[4-(4-phenoxybenzoyl)phenyl]acrylic acid (pH 5.5, isoform 2, 50% inhibition at 0.00047 mM, not inhibitory to isoform 1) [Salem 2006]; 4-(4-phenoxybenzoyl)benzoic acid (pH 5.5, isoform 2, 50% inhibition at 0.000053 mM, not inhibitory to isoform 1) [Salem 2006]; 4-(4-[[2,6-bis(trifluoromethyl)benzyl]oxy]benzoyl)benzoic acid (pH 5.5, isoform 2, 50% inhibition at 0.000113 mM, isoform 1, 12% inhibition at 0.01 mM) [Salem 2006]; 4-[3-(benzyloxy)benzoyl]benzoic acid (pH 5.5, isoform 2, 50% inhibition at 0.000131 mM, not inhibitory to isoform 1) [Salem 2006]; 4-[4-(benzyloxy)benzoyl]benzoic acid (pH 5.5, isoform 2, 50% inhibition at 0.000119 mM, not inhibitory to isoform 1) [Salem 2006]; finasteride (pH 5.5, isoform 2, 50% inhibition at 0.000005 mM, isoform 1, 50% inhibition at 0.051 mM) [Salem 2006]; [3-fluoro-4-(4-phenoxybenzoyl)phenyl]acetic acid (pH 5.5, isoform 2, 50% inhibition at 0.000045 mM, not inhibitory to isoform 1) [Salem 2006]; [3-methyl-4-(4-phenoxybenzoyl)phenyl]acetic acid (pH 5.5, isoform 2, 50% inhibition at 0.000027 mM, not inhibitory to isoform 1) [Salem 2006]; [4-(4-phenoxybenzoyl)phenyl]acetic acid (pH 5.5, isoform 2, 50% inhibition at 0.000023 mM, not inhibitory to isoform 1) [Salem 2006]; [4-[4-(4-bromophenoxy)benzoyl]phenyl]acetic acid (pH 5.5, isoform 2, 50% inhibition at 0.000005 mM, not inhibitory to isoform 1) [Salem 2006]; dutasteride (inhibition of both isoform 1 and 2) [Gleave 2006]; dutasteride (inhibits type 1 5alpha-reductase) [Amory 2008]
Inhibitors (-) in Homo sapiens: finasteride (inhibits type 2 5alpha-reductase) [Amory 2008]; catechin (from green tea, Camellia sinensis, is specific for SRD5alpha1 inhibition) [Langlois 2010]; dutasteride (SRD5alpha2 and SRD5alpha1 both respond similarly to dutasteride) [Langlois 2010]; finasteride (SRD5alpha2 is more sensitive to finasteride than SRD5alpha1) [Langlois 2010]; gamma-linolenic acid (a natural product found in oil of evening primrose, Oenothera biennis, oil and borage, Borago officinalis, inhibits SRD5alpha1 and SRD5alpha2) [Langlois 2010]; 4-aza-3-oxo-1-ene compounds are the major class of synthetic SRD5alpha inhibitors, they require a structure similar to 3-oxo-4-ene with a secondary 17beta-substituent to successfully bind to the SRD5alpha-NADPH or SRD5alpha-NADP+ complexes [Langlois 2010]; Strogen forte (standardized extract of the plant Sabalis serrulata, 0.245 mg/ml result in 50% enzyme inhibition) [Tóth 1996]; 1,4,6-pregnatriene-3,20-dione [Kim 2009]; 1alpha,2alpha-epoxy-4,6-pregnadiene-3,20-dione [Kim 2009]; 20-hydroxyimino-1,4-pregnadiene-3-one [Kim 2009]; 20-hydroxyimino-4-pregnene-3-one [Kim 2009]; 20-hydroxyimino-5-oxo-A-nor-3,5-secopregnan-3-oic acid [Kim 2009]; 3beta-acetoxy-20-hydroxyimino-5-pregnene [Kim 2009]; 3beta-acetoxy-5-pregnen-20-one [Kim 2009]; 3beta-hydroxy-20-hydroxyiminopregnenolone [Kim 2009]; 4-aza-20-hydroxyimino-5-pregnene-3-one (an 4-azasteroid) [Kim 2009]; 5alpha,6alpha-epoxy-3beta-acetoxy-20-hydroxyiminopregnane [Kim 2009]; 5alpha,6alpha-epoxy-3beta-acetoxypregnan-20-one [Kim 2009]; 5alpha,6alpha-epoxy-3beta-hydroxypregnan-20-one [Kim 2009]; 5beta,6beta-epoxy-3beta-acetoxy-20-hydroxyiminopregnane [Kim 2009]; 5beta,6beta-epoxy-3beta-acetoxypregnan-20-one [Kim 2009]; synthesis, enzyme inhibitory, and cell cytotoxicity of pregnan compounds, IC50 values for growth inhibition, overview [Kim 2009]; dutasteride (inhibits 5alphaR1 and 5alphaR2; inhibits 5alphaR1 and 5alphaR2) [Thomas 2009]; no inhibition of 5alphaR1 by tetracycline [Thomas 2009]; dutasteride [Gupta 2010]; (10bR)-8-chloro-4,10b-dimethyl-1,4,6,10b-tetrahydrobenzo[f]quinoline-3(2H)-thione (13.2% inhibition at 0.04 mM) [Aggarwal 2010a]; (10bR)-8-chloro-4,10b-dimethyl-1,5,6,10b-tetrahydrophenanthridin-3(2H)-one [Aggarwal 2010a]; (10bR)-8-chloro-4,5,10b-trimethyl-1,5,6,10b-tetrahydrophenanthridin-3(2H)-one [Aggarwal 2010a]; (10bR)-8-chloro-5,10b-dimethyl-1,5,6,10b-tetrahydrophenanthridin-3(2H)-one [Aggarwal 2010a]; (11aR)-7-(1-hydroxypropan-2-yl)-1,4a,6a-trimethylhexadecahydro-2H-indeno[5,4-f]quinolin-2-one (weak inhibition; weak inhibition) [Aggarwal 2010a]
Inhibitors (-) in Homo sapiens: (11aR)-7-(1-hydroxypropan-2-yl)-1,4a,6a-trimethyltetradecahydrocyclopenta[5,6]naphtho[2,1-d][1,3]oxazin-2(1H)-one (weak inhibition; weak inhibition) [Aggarwal 2010a]; (11aR)-7-(1-hydroxypropan-2-yl)-1,4a,6a-trimethyltetradecahydrocyclopenta[5,6]naphtho[2,1-d][1,3]oxazine-2(1H)-thione (weak inhibition; weak inhibition) [Aggarwal 2010a]; (11aR)-N,N-diethyl-1,4a,6a-trimethyl-2-oxohexadecahydro-1H-indeno[5,4-f]quinoline-7-carboxamide (weak inhibition; weak inhibition) [Aggarwal 2010a]; (16alpha,17beta)-17-hydroxy-16-methylandrost-4-en-3-one [Aggarwal 2010a]; (16beta)-16-bromo-3,20-dioxopregna-1,4,6-trien-17-yl cyclopentylacetate [Aggarwal 2010a]; (16beta)-16-methyl-3,20-dioxopregna-1,4,6-trien-17-yl acetate [Aggarwal 2010a]; (16beta)-16-methyl-3,20-dioxopregna-1,4,6-trien-17-yl cyclopentylacetate [Aggarwal 2010a]; (16beta)-16-methyl-3,20-dioxopregna-1,4,6-trien-17-yl pentanoate [Aggarwal 2010a]; (16beta)-16-methyl-3,20-dioxopregna-4,6-dien-17-yl cyclopentylacetate [Aggarwal 2010a]; (16beta)-16-methyl-3,20-dioxopregna-4,6-dien-17-yl cyclopropanecarboxylate [Aggarwal 2010a]; (16beta)-16-methylandrost-4-ene-3,17-dione [Aggarwal 2010a]; (16beta)-17-hydroxy-16-methylpregna-1,4,6-triene-3,20-dione [Aggarwal 2010a]; (16beta)-6-bromo-16-methyl-3,20-dioxopregna-4,6-dien-17-yl acetate [Aggarwal 2010a]; (16beta)-6-bromo-17-(hex-1-en-2-yloxy)-16-methylpregna-4,6-diene-3,20-dione [Aggarwal 2010a]; (16beta)-6-chloro-16-methyl-17-[(1-phenylethenyl)oxy]pregna-4,6-diene-3,20-dione [Aggarwal 2010a]; (16beta)-6-chloro-16-methyl-3,20-dioxopregna-4,6-dien-17-yl acetate [Aggarwal 2010a]; (17beta)-16-ethyl-17-hydroxyandrost-4-en-3-one [Aggarwal 2010a]; (17beta)-17-(2-oxo-3-phenyl-1,3-oxazinan-6-yl)androst-4-en-3-one - 3-phenyl-1,3-oxazinan-2-one (1:1) [Aggarwal 2010a]; (17beta)-17-(propan-2-ylcarbamoyl)estra-1(10),2,4,6,8-pentaene-3-carboxylic acid [Aggarwal 2010a]; (17beta)-17-(propan-2-ylcarbamoyl)estra-1(10),2,4,6-tetraene-3-carboxylic acid [Aggarwal 2010a]; (17beta)-17-(propan-2-ylcarbamoyl)estra-1(10),2,4-triene-3-carboxylic acid [Aggarwal 2010a]; (17beta)-17-(propan-2-ylcarbamoyl)estra-1,3,5(10)-triene-3-sulfonic acid [Aggarwal 2010a]; (17beta)-17-[di(propan-2-yl)carbamoyl]-4-fluoroandrost-3-ene-3-carboxylic acid [Aggarwal 2010a]; (17beta)-17-[di(propan-2-yl)carbamoyl]-4-methylandrosta-3,5-diene-3-carboxylic acid [Aggarwal 2010a]; (17beta)-17-[di(propan-2-yl)carbamoyl]-6-fluoroandrosta-3,5-diene-3-carboxylic acid [Aggarwal 2010a]; (17beta)-17-[di(propan-2-yl)carbamoyl]androst-3-ene-3-carboxylic acid [Aggarwal 2010a]
Inhibitors (-) in Homo sapiens: (17beta)-17-[di(propan-2-yl)carbamoyl]androsta-2,4,6-triene-3-carboxylic acid [Aggarwal 2010a]; (17beta)-17-[di(propan-2-yl)carbamoyl]androsta-3,5,11-triene-3-carboxylic acid [Aggarwal 2010a]; (17beta)-17-[di(propan-2-yl)carbamoyl]androsta-3,5-diene-3-carboxylic acid [Aggarwal 2010a]; (17beta)-17-[di(propan-2-yl)carbamoyl]estra-3,5-diene-3-carboxylic acid [Aggarwal 2010a]; (17beta)-2-chloro-17-(propan-2-ylcarbamoyl)estra-1(10),2,4-triene-3-carboxylic acid [Aggarwal 2010a]; (17beta)-3-(hydroxymethyl)-N-(propan-2-yl)androsta-3,5-diene-17-carboxamide (weak inhibitor; weak inhibitor) [Aggarwal 2010a]; (17beta)-3-nitro-N-(propan-2-yl)androst-3-ene-17-carboxamide [Aggarwal 2010a]; (17beta)-4-bromo-N-tert-butyl-3-oxoandrost-4-ene-17-carboxamide [Aggarwal 2010a]; (17beta)-4-fluoro-17-(propan-2-ylcarbamoyl)estra-1(10),2,4-triene-3-carboxylic acid [Aggarwal 2010a]; (17beta)-N-tert-butyl-3-oxo-4-sulfanylandrost-4-ene-17-carboxamide [Aggarwal 2010a]; (17beta)-N-tert-butyl-4-chloro-3-oxoandrost-4-ene-17-carboxamide [Aggarwal 2010a]; (17beta)-N-tert-butyl-4-cyano-3-oxoandrost-4-ene-17-carboxamide [Aggarwal 2010a]; (1R,4R,9aR,11aR)-4,9a,11a-trimethyl-1-((R)-6-methylheptan-2-yl)-3,3a,3b,4,5,8,9,9a,9b,10,11,11a-dodecahydro-1H-cyclopenta[i]phenanthridin-7(2H)-one [Aggarwal 2010a]; (1R,4S,9aR,11aR)-4,9a,11a-trimethyl-1-((R)-6-methylheptan-2-yl)-3,3a,3b,4,5,8,9,9a,9b,10,11,11a-dodecahydro-1H-cyclopenta[i]phenanthridin-7(2H)-one [Aggarwal 2010a]; (1R,9aR,11aR)-9a,11a-dimethyl-1-((R)-6-methylheptan-2-yl)-3,3a,3b,4,5,8,9,9a,9b,10,11,11a-dodecahydro-1H-cyclopenta[i]phenanthridin-7(2H)-one [Aggarwal 2010a]; (1S,8bS,10aS)-N,N-diethyl-8b,10a-dimethyl-7-oxo-1,2,3,3a,3b,4,5,7,7a,8,8a,8b,8c,9,10,10a-hexadecahydrocyclopenta[i]cyclopropa[a]phenanthridine-1-carboxamide [Aggarwal 2010a]; (1S,9aR,11aR)-1-butyl-9a,11a-dimethyl-1,2,3,3a,3b,4,5,8,9,9a,9b,10,11,11a-tetradecahydro-7H-cyclopenta[i]phenanthridin-7-one [Aggarwal 2010a]; (1S,9aR,11aS)-1-(cyclohexylacetyl)-9a,11a-dimethyl-1,2,3,3a,3b,4,5,8,9,9a,9b,10,11,11a-tetradecahydro-7H-cyclopenta[i]phenanthridin-7-one [Aggarwal 2010a]; (1S,9aR,11aS)-6-bromo-9a,11a-dimethyl-7-oxo-N-(tricyclo[3.3.1.13,7]dec-1-yl)-2,3,3a,3b,4,5,7,8,9,9a,9b,10,11,11a-tetradecahydro-1H-cyclopenta[i]phenanthridine-1-carboxamide [Aggarwal 2010a]; (1S,9aR,11aS)-6-bromo-N,N-diethyl-9a,11a-dimethyl-7-oxo-2,3,3a,3b,4,5,7,8,9,9a,9b,10,11,11a-tetradecahydro-1H-cyclopenta[i]phenanthridine-1-carboxamide [Aggarwal 2010a]; (1S,9aR,11aS)-6-chloro-9a,11a-dimethyl-7-oxo-2,3,3a,3b,4,5,7,8,9,9a,9b,10,11,11a-tetradecahydro-1H-cyclopenta[i]phenanthridine-1-carboxamide [Aggarwal 2010a]
Inhibitors (-) in Homo sapiens: (1S,9aR,11aS)-6-chloro-N,N-diethyl-9a,11a-dimethyl-7-oxo-2,3,3a,3b,4,5,7,8,9,9a,9b,10,11,11a-tetradecahydro-1H-cyclopenta[i]phenanthridine-1-carboxamide [Aggarwal 2010a]; (1S,9aR,11aS)-9a,11a-dimethyl-1-nonanoyl-1,2,3,3a,3b,4,5,8,9,9a,9b,10,11,11a-tetradecahydro-7H-cyclopenta[i]phenanthridin-7-one [Aggarwal 2010a]; (1S,9aR,11aS)-9a,11a-dimethyl-N-(2-methylpropyl)-7-oxo-2,3,3a,3b,4,5,7,8,9,9a,9b,10,11,11a-tetradecahydro-1H-cyclopenta[i]phenanthridine-1-carboxamide [Aggarwal 2010a]; (1S,9aR,11aS)-N,N-diethyl-5,9a,11a-trimethyl-7-oxo-2,3,3a,3b,4,5,7,8,9,9a,9b,10,11,11a-tetradecahydro-1H-cyclopenta[i]phenanthridine-1-carboxamide [Aggarwal 2010a]; (1S,9aR,11aS)-N,N-diethyl-5,9a,11a-trimethyl-7-oxo-2,3,3a,3b,4,5,7,9a,9b,10,11,11a-dodecahydro-1H-cyclopenta[i]phenanthridine-1-carboxamide [Aggarwal 2010a]; (1S,9aR,11aS)-N,N-diethyl-6,9a,11a-trimethyl-7-oxo-2,3,3a,3b,4,5,7,8,9,9a,9b,10,11,11a-tetradecahydro-1H-cyclopenta[i]phenanthridine-1-carboxamide [Aggarwal 2010a]; (1S,9aR,11aS)-N,N-diethyl-9a,11a-dimethyl-7-oxo-2,3,3a,3b,4,5,7,8,9,9a,9b,10,11,11a-tetradecahydro-1H-cyclopenta[i]phenanthridine-1-carboxamide [Aggarwal 2010a]; (1S,9aR,11aS)-N-(4,4'-di-tert-butylbiphenyl-3-yl)-9a,11a-dimethyl-7-oxo-2,3,3a,3b,4,5,7,8,9,9a,9b,10,11,11a-tetradecahydro-1H-cyclopenta[i]phenanthridine-1-carboxamide [Aggarwal 2010a]; (1S,9aR,11aS)-N-(4-tert-butylbiphenyl-3-yl)-9a,11a-dimethyl-7-oxo-2,3,3a,3b,4,5,7,8,9,9a,9b,10,11,11a-tetradecahydro-1H-cyclopenta[i]phenanthridine-1-carboxamide [Aggarwal 2010a]; (1S,9aR,11aS)-N-(5-bromo-2-tert-butylphenyl)-9a,11a-dimethyl-7-oxo-2,3,3a,3b,4,5,7,8,9,9a,9b,10,11,11a-tetradecahydro-1H-cyclopenta[i]phenanthridine-1-carboxamide [Aggarwal 2010a]; (1S,9aR,11aS)-N-(dicyclohexylmethyl)-9a,11a-dimethyl-7-oxo-2,3,3a,3b,4,5,7,8,9,9a,9b,10,11,11a-tetradecahydro-1H-cyclopenta[i]phenanthridine-1-carboxamide [Aggarwal 2010a]; (1S,9aR,11aS)-N-(diphenylmethyl)-6,9a,11a-trimethyl-7-oxo-2,3,3a,3b,4,5,7,8,9,9a,9b,10,11,11a-tetradecahydro-1H-cyclopenta[i]phenanthridine-1-carboxamide [Aggarwal 2010a]; (1S,9aR,11aS)-N-(diphenylmethyl)-9a,11a-dimethyl-7-oxo-2,3,3a,3b,4,5,7,8,9,9a,9b,10,11,11a-tetradecahydro-1H-cyclopenta[i]phenanthridine-1-carboxamide [Aggarwal 2010a]; (1S,9aR,11aS)-N-tert-butyl-6,9a,11a-trimethyl-7-oxo-2,3,3a,3b,4,5,7,8,9,9a,9b,10,11,11a-tetradecahydro-1H-cyclopenta[i]phenanthridine-1-carboxamide [Aggarwal 2010a]; (1S,9aR,11aS)-N-[1-(4-chlorophenyl)cyclobutyl]-9a,11a-dimethyl-7-oxo-2,3,3a,3b,4,5,7,8,9,9a,9b,10,11,11a-tetradecahydro-1H-cyclopenta[i]phenanthridine-1-carboxamide [Aggarwal 2010a]
Inhibitors (-) in Homo sapiens: (1S,9aR,11aS)-N-[2,5-bis(trifluoromethyl)phenyl]-9a,11a-dimethyl-7-oxo-2,3,3a,3b,4,5,7,8,9,9a,9b,10,11,11a-tetradecahydro-1H-cyclopenta[i]phenanthridine-1-carboxamide [Aggarwal 2010a]; (1S,9aR,11aS)-N-[2-tert-butyl-5-(trifluoromethyl)phenyl]-9a,11a-dimethyl-7-oxo-2,3,3a,3b,4,5,7,8,9,9a,9b,10,11,11a-tetradecahydro-1H-cyclopenta[i]phenanthridine-1-carboxamide [Aggarwal 2010a]; (1S,9aR,11aS)-N-[bis(4-chlorophenyl)methyl]-9a,11a-dimethyl-7-oxo-2,3,3a,3b,4,5,7,8,9,9a,9b,10,11,11a-tetradecahydro-1H-cyclopenta[i]phenanthridine-1-carboxamide [Aggarwal 2010a]; (1S,9aS,11aS)-N,N-diethyl-8,9a,11a-trimethyl-7-oxo-2,3,3a,3b,4,5,7,9a,9b,10,11,11a-dodecahydro-1H-cyclopenta[i]phenanthridine-1-carboxamide [Aggarwal 2010a]; (20E)-20-(hydroxyimino)pregn-4-en-3-one [Aggarwal 2010a]; (20E)-20-(hydroxyimino)pregn-4-ene-3,6-dione [Aggarwal 2010a]; (20E)-20-(hydroxyimino)pregna-4,14,16-trien-3-one [Aggarwal 2010a]; (20E)-20-(hydroxyimino)pregna-4,16-dien-3-one [Aggarwal 2010a]; (21E)-21-(hydroxyimino)pregn-4-en-3-one [Aggarwal 2010a]; (22R,S)-N-(1,1,1-trifluoro-2-phenylprop-2-yl)-3-oxo-4-aza-5-androst-1-ene-17-carboxamide (i.e. FCE 28260; i.e. FCE 28260) [Aggarwal 2010a]; (2R,3R,10aR,12aS)-2,10a,12a-trimethyl-1,8-dioxo-3-phenyl-1,2,3,4,4a,4b,8,10a,10b,11,12,12a-dodecahydrochrysen-2-yl acetate [Aggarwal 2010a]; (2R,3R,10aR,12aS)-2,10a,12a-trimethyl-1,8-dioxo-3-phenyl-1,2,3,4,4a,4b,8,9,10,10a,10b,11,12,12a-tetradecahydrochrysen-2-yl (2-fluorophenyl)acetate [Aggarwal 2010a, Aggarwal 2010b]; (2R,3R,10aR,12aS)-2,10a,12a-trimethyl-1,8-dioxo-3-phenyl-1,2,3,4,4a,4b,8,9,10,10a,10b,11,12,12a-tetradecahydrochrysen-2-yl acetate [Aggarwal 2010a]; (2R,3R,10aR,12aS)-2-hydroxy-2,10a,12a-trimethyl-3-phenyl-3,4,4a,10a,10b,11,12,12a-octahydrochrysene-1,8(2H,4bH)-dione [Aggarwal 2010a]; (2R,3R,10aR,12aS)-2-hydroxy-2,10a,12a-trimethyl-3-phenyl-3,4,4a,9,10,10a,10b,11,12,12a-decahydrochrysene-1,8(2H,4bH)-dione [Aggarwal 2010a]; (2S,9aR,11aR)-2-(4-chlorophenoxy)-5,9a,11a-trimethyl-1,2,3,3a,3b,4,5,8,9,9a,9b,10,11,11a-tetradecahydro-7H-cyclopenta[i]phenanthridin-7-one [Aggarwal 2010a]; (3beta)-6,20-dioxopregna-4,16-dien-3-yl 3-bromopropanoate [Aggarwal 2010a]; (3beta)-6,20-dioxopregna-4,16-dien-3-yl 3-chloropropanoate [Aggarwal 2010a]; (3beta)-6,20-dioxopregna-4,16-dien-3-yl 3-iodopropanoate [Aggarwal 2010a]; (3beta)-6,20-dioxopregna-4,16-dien-3-yl propanoate [Aggarwal 2010a]; (3E,4aR,6aS,7S,11aR)-N,N-diethyl-3-(hydroxymethylidene)-1,4a,6a-trimethyl-2-oxohexadecahydro-1H-indeno[5,4-f]quinoline-7-carboxamide [Aggarwal 2010a]
Inhibitors (-) in Homo sapiens: (4-[[1-(dicyclohexylacetyl)piperidin-4-ylidene]methyl]-3-fluorophenyl)acetic acid [Aggarwal 2010a]; (4-[[1-(dicyclohexylacetyl)piperidin-4-ylidene]methyl]phenyl)acetic acid [Aggarwal 2010a]; (4aR,10bR)-4,10b-dimethyl-8-[(E)-2-phenylethenyl]-1,4,4a,5,6,10b-hexahydrobenzo[f]quinolin-3(2H)-one [Aggarwal 2010a]; (4aR,10bR)-4,8-dimethyl-1,4,4a,5,6,10b-hexahydrobenzo[f]quinolin-3(2H)-one [Aggarwal 2010a]; (4aR,10bR)-8-(furan-2-yl)-4,10b-dimethyl-1,4,4a,5,6,10b-hexahydrobenzo[f]quinolin-3(2H)-one [Aggarwal 2010a]; (4aR,10bR)-8-bromo-4-methyl-1,4,4a,5,6,10b-hexahydrobenzo[f]quinolin-3(2H)-one [Aggarwal 2010a]; (4aR,10bR)-8-chloro-1,4,4a,5,6,10b-hexahydrobenzo[f]quinolin-3(2H)-one [Aggarwal 2010a]; (4aR,10bR)-8-chloro-4,10b-dimethyl-1,4,4a,5,6,10b-hexahydrobenzo[f]quinolin-3(2H)-one [Aggarwal 2010a]; (4aR,10bR)-8-chloro-4,10b-dimethyl-1,4,4a,5,6,10b-hexahydrobenzo[f]quinoline-3(2H)-thione (21.6% inhibition at 0.04 mM) [Aggarwal 2010a]; (4aR,10bR)-8-chloro-4-methyl-1,4,4a,5,6,10b-hexahydrobenzo[f]quinolin-3(2H)-one (i.e. LY191704; i.e. LY191704) [Aggarwal 2010a]; (4aR,10bR)-8-fluoro-4-methyl-1,4,4a,5,6,10b-hexahydrobenzo[f]quinolin-3(2H)-one [Aggarwal 2010a]; (4aR,10bR)-8-[(E)-2-(isoquinolin-4-yl)ethenyl]-4,10b-dimethyl-1,4,4a,5,6,10b-hexahydrobenzo[f]quinolin-3(2H)-one [Aggarwal 2010a]; (4aR,5S,6aS,11aR)-N-(diphenylmethyl)-5-hydroxy-1,4a,6a,10-tetramethyl-2-oxo-2,4a,4b,5,6,6a,7,8,9,9a,9b,10,11,11a-tetradecahydro-1H-indeno[5,4-f]quinoline-7-carboxamide [Aggarwal 2010a]; (4aR,5S,6aS,11aR)-N-(diphenylmethyl)-5-hydroxy-4a,6a,10-trimethyl-2-oxo-2,4a,4b,5,6,6a,7,8,9,9a,9b,10,11,11a-tetradecahydro-1H-indeno[5,4-f]quinoline-7-carboxamide [Aggarwal 2010a]; (4aR,6aR)-1,4a,6a,10-tetramethyl-7-(6-methylheptan-2-yl)-1,3,4,4a,4b,5,6,6a,7,8,9,9a,9b,10-tetradecahydro-2H-indeno[5,4-f]quinolin-2-one [Aggarwal 2010a]; (4aR,6aR)-1,4a,6a,10-tetramethyl-7-(6-methylheptan-2-yl)-1,4a,4b,5,6,6a,7,8,9,9a,9b,10,11,11a-tetradecahydro-2H-indeno[5,4-f]quinolin-2-one [Aggarwal 2010a]; (4aR,6aR)-1,4a,6a-trimethyl-7-(6-methylheptan-2-yl)-10-propyl-1,3,4,4a,4b,5,6,6a,7,8,9,9a,9b,11a-tetradecahydro-2H-indeno[5,4-f]quinolin-2-one [Aggarwal 2010a]; (4aR,6aR)-1,4a,6a-trimethyl-7-(6-methylheptan-2-yl)hexadecahydro-2H-indeno[5,4-f]quinolin-2-one [Aggarwal 2010a]; (4aR,6aR)-10-ethyl-1,4a,6a-trimethyl-7-(6-methylheptan-2-yl)hexadecahydro-2H-indeno[5,4-f]quinolin-2-one [Aggarwal 2010a]; (4aR,6aR)-4a,6a,10-trimethyl-7-(6-methylheptan-2-yl)-1,4a,4b,5,6,6a,7,8,9,9a,9b,10,11,11a-tetradecahydro-2H-indeno[5,4-f]quinolin-2-one [Aggarwal 2010a]
Inhibitors (-) in Homo sapiens: (4aR,6aS,11aR)-1,4a,6a,10-tetramethyl-2-oxo-N-(4,4,4-trifluoro-2-methyl-3-oxobutan-2-yl)-2,4a,4b,5,6,6a,7,8,9,9a,9b,10,11,11a-tetradecahydro-1H-indeno[5,4-f]quinoline-7-carboxamide [Aggarwal 2010a]; (4aR,6aS,11aR)-1,4a,6a,10-tetramethyl-2-oxo-N-(4,4,4-trifluoro-3-oxobutan-2-yl)-2,4a,4b,5,6,6a,7,8,9,9a,9b,10,11,11a-tetradecahydro-1H-indeno[5,4-f]quinoline-7-carboxamide [Aggarwal 2010a]; (4aR,6aS,11aR)-1,4a,6a,10-tetramethyl-N-(2-methyl-4-oxopentan-3-yl)-2-oxo-2,4a,4b,5,6,6a,7,8,9,9a,9b,10,11,11a-tetradecahydro-1H-indeno[5,4-f]quinoline-7-carboxamide [Aggarwal 2010a]; (4aR,6aS,11aR)-N-(2-cyanopropan-2-yl)-1,4a,6a,10-tetramethyl-2-oxo-2,4a,4b,5,6,6a,7,8,9,9a,9b,10,11,11a-tetradecahydro-1H-indeno[5,4-f]quinoline-7-carboxamide [Aggarwal 2010a]; (4aR,6aS,7E,11aR)-7-(chloromethylidene)-1,6a-dimethylhexadecahydro-2H-indeno[5,4-f]quinolin-2-one (i.e. azaestranone II; i.e. azaestranone II) [Aggarwal 2010a]; (4aR,6aS,7S)-1,4a,6a-trimethyl-2,5-dioxo-N-phenyl-2,4a,4b,5,6,6a,7,8,9,9a,9b,10,11,11a-tetradecahydro-1H-indeno[5,4-f]quinoline-7-carboxamide [Aggarwal 2010a]; (4aR,6aS,7S)-1,4a,6a-trimethyl-2,5-dioxo-N-phenylhexadecahydro-1H-indeno[5,4-f]quinoline-7-carboxamide [Aggarwal 2010a]; (4aR,6aS,7S)-1,4a,6a-trimethyl-2,5-dioxo-N-[2-(trifluoromethyl)phenyl]-2,4a,4b,5,6,6a,7,8,9,9a,9b,10,11,11a-tetradecahydro-1H-indeno[5,4-f]quinoline-7-carboxamide [Aggarwal 2010a]; (4aR,6aS,7S)-4a,6a-dimethyl-2,5-dioxo-N-phenyl-2,4a,4b,5,6,6a,7,8,9,9a,9b,10,11,11a-tetradecahydro-1H-indeno[5,4-f]quinoline-7-carboxamide [Aggarwal 2010a]; (4aR,6aS,7S)-4a,6a-dimethyl-2,5-dioxo-N-phenylhexadecahydro-1H-indeno[5,4-f]quinoline-7-carboxamide [Aggarwal 2010a]; (4aR,6aS,7S)-N,1,4a,6a-tetramethyl-2,5-dioxo-N-phenyl-2,4a,4b,5,6,6a,7,8,9,9a,9b,10,11,11a-tetradecahydro-1H-indeno[5,4-f]quinoline-7-carboxamide [Aggarwal 2010a]; (4aR,6aS,7S)-N,4a,6a-trimethyl-2,5-dioxo-N-phenyl-2,4a,4b,5,6,6a,7,8,9,9a,9b,10,11,11a-tetradecahydro-1H-indeno[5,4-f]quinoline-7-carboxamide [Aggarwal 2010a]; (4aR,6aS,7S)-N-(2-chlorophenyl)-1,4a,6a-trimethyl-2,5-dioxo-2,4a,4b,5,6,6a,7,8,9,9a,9b,10,11,11a-tetradecahydro-1H-indeno[5,4-f]quinoline-7-carboxamide [Aggarwal 2010a]; (4aR,6aS,7S)-N-[2,5-bis(trifluoromethyl)phenyl]-1,4a,6a-trimethyl-2,5-dioxo-2,4a,4b,5,6,6a,7,8,9,9a,9b,10,11,11a-tetradecahydro-1H-indeno[5,4-f]quinoline-7-carboxamide [Aggarwal 2010a]; (4aR,6aS,7S,11aR)-1,4a,6a-trimethyl-N-(3-methylbutanoyl)-2-oxo-N-(propan-2-yl)-2,4a,4b,5,6,6a,7,8,9,9a,9b,10,11,11a-tetradecahydro-1H-indeno[5,4-f]quinoline-7-carboxamide [Aggarwal 2010a]
Inhibitors (-) in Homo sapiens: (4aR,6aS,7S,11aR)-1,4a,6a-trimethyl-N-(3-methylbutanoyl)-2-oxo-N-(propan-2-yl)hexadecahydro-1H-indeno[5,4-f]quinoline-7-carboxamide [Aggarwal 2010a]; (4aR,6aS,7S,11aR)-4a,6a-dimethyl-2-oxo-N-(4,4,4-trifluoro-3-oxobutan-2-yl)-2,4a,4b,5,6,6a,7,8,9,9a,9b,10,11,11a-tetradecahydro-1H-indeno[5,4-f]quinoline-7-carboxamide [Aggarwal 2010a]; (4aR,6aS,7S,11aR)-4a,6a-dimethyl-4,4a,4b,5,6,6a,7,8,9,9a,9b,10,11,11a-tetradecahydro-1H-indeno[5,4-f]isoquinolin-7-ol 2-oxide [Aggarwal 2010a]; (4aR,6aS,7S,11aR)-4a,6a-dimethyl-N-(3-methylbutanoyl)-2-oxo-N-(propan-2-yl)-2,4a,4b,5,6,6a,7,8,9,9a,9b,10,11,11a-tetradecahydro-1H-indeno[5,4-f]quinoline-7-carboxamide [Aggarwal 2010a]; (4aR,6aS,7S,11aR)-4a,6a-dimethyl-N-(3-methylbutanoyl)-2-oxo-N-(propan-2-yl)hexadecahydro-1H-indeno[5,4-f]quinoline-7-carboxamide [Aggarwal 2010a]; (4aR,6aS,7S,11aR)-7-hydroxy-1,4a,6a-trimethylhexadecahydro-2H-indeno[5,4-f]quinolin-2-one [Aggarwal 2010a]; (4aR,6aS,7S,11aR)-N-(3,3-dimethylpentanoyl)-1,4a,6a-trimethyl-N-(2-methylbutan-2-yl)-2-oxohexadecahydro-1H-indeno[5,4-f]quinoline-7-carboxamide [Aggarwal 2010a]; (4aR,6aS,7S,11aR)-N-(diphenylmethyl)-1,4a,6a-trimethyl-2,5-dioxohexadecahydro-1H-indeno[5,4-f]quinoline-7-carboxamide [Aggarwal 2010a]; (4aR,6aS,7S,11aR)-N-(diphenylmethyl)-4a,6a-dimethyl-2,5-dioxo-2,4a,4b,5,6,6a,7,8,9,9a,9b,10,11,11a-tetradecahydro-1H-indeno[5,4-f]quinoline-7-carboxamide [Aggarwal 2010a]; (4aR,6aS,7S,11aR)-N-(diphenylmethyl)-4a,6a-dimethyl-2,5-dioxohexadecahydro-1H-indeno[5,4-f]quinoline-7-carboxamide [Aggarwal 2010a]; (4aR,6aS,7S,11aR)-N-cyclohexyl-N-(cyclohexylacetyl)-1,4a,6a-trimethyl-2-oxohexadecahydro-1H-indeno[5,4-f]quinoline-7-carboxamide [Aggarwal 2010a]; (4aR,6aS,7S,11aR)-N-[2,5-bis(trifluoromethyl)phenyl]-4a,6a-dimethyl-2-oxo-2,4a,4b,5,6,6a,7,8,9,9a,9b,10,11,11a-tetradecahydro-1H-indeno[5,4-f]quinoline-7-carboxamide [Aggarwal 2010a]; (4aR,7S)-8-ethyl-4a,7-dimethyl-10-methylidene-7-[(2S)-3-oxobutan-2-yl]-4,4a,4b,5,6,7,8,8a,9,10-decahydrophenanthren-2(3H)-one [Aggarwal 2010a]; (4aS,6aS,7S,11aR)-4a,6a-dimethyl-2,3,4,4a,5,6,6a,7,8,9,9a,10,11,11a-tetradecahydro-1H-indeno[5,4-f]isoquinolin-7-ol [Aggarwal 2010a]; (4aS,6aS,7S,11aS)-4a,6a-dimethyl-2-oxo-N,N-diphenyl-2,3,4,4a,5,6,6a,7,8,9,9a,10,11,11a-tetradecahydro-1H-indeno[4,5-h]isoquinoline-7-carboxamide [Aggarwal 2010a]; (4aS,6aS,7S,11aS)-4a,6a-dimethyl-2-oxo-N-phenyl-2,3,4,4a,5,6,6a,7,8,9,9a,10,11,11a-tetradecahydro-1H-indeno[4,5-h]isoquinoline-7-carboxamide [Aggarwal 2010a]; (4aS,6aS,7S,11aS)-4a,6a-dimethyl-2-oxo-N-[2-(trifluoromethyl)phenyl]-2,3,4,4a,5,6,6a,7,8,9,9a,10,11,11a-tetradecahydro-1H-indeno[4,5-h]isoquinoline-7-carboxamide [Aggarwal 2010a]
Inhibitors (-) in Homo sapiens: (4aS,6aS,7S,11aS)-4a,6a-dimethyl-4,4a,4b,5,6,6a,7,8,9,9a,9b,10,11,11a-tetradecahydro-1H-indeno[4,5-h]isoquinolin-7-ol 3-oxide [Aggarwal 2010a]; (4aS,6aS,7S,11aS)-4a,6a-dimethyl-7-[methyl(phenyl)carbamoyl]-2-oxo-2,3,4,4a,5,6,6a,7,8,9,9a,10,11,11a-tetradecahydro-1H-indeno[4,5-h]isoquinolinium [Aggarwal 2010a]; (4aS,6aS,7S,11aS)-N,N-di(1H-indol-1-yl)-4a,6a-dimethyl-2-oxo-2,3,4,4a,5,6,6a,7,8,9,9a,10,11,11a-tetradecahydro-1H-indeno[4,5-h]isoquinoline-7-carboxamide [Aggarwal 2010a]; (4aS,6aS,7S,11aS)-N-(biphenyl-3-yl)-4a,6a-dimethyl-2-oxo-2,3,4,4a,5,6,6a,7,8,9,9a,10,11,11a-tetradecahydro-1H-indeno[4,5-h]isoquinoline-7-carboxamide [Aggarwal 2010a]; (4R)-5,10-seco-19-nor-pregna-4,5-diene-3,10,20-trione (a non-competitive and possibly irreversible inhibitor; a non-competitive and possibly irreversible inhibitor) [Aggarwal 2010a]; (4R)-5,10-seco-estra-4,5-diene-3,10,17-trione (a non-competitive and possibly irreversible inhibitor; a non-competitive and possibly irreversible inhibitor) [Aggarwal 2010a]; (5,20R)-4-diazo-21-hydroxy-20-methyl-pregn-6-en-3-one (i.e. RMI-18,341; i.e. RMI-18,341) [Aggarwal 2010a]; (5alpha,6alpha)-20-oxo-5,6-epoxypregn-16-en-3-yl acetate [Aggarwal 2010a, Aggarwal 2010b]; (5alpha17beta)-17-N,N-diethylcarbamoyl-4-methyl-4-aza-5-androstan-3-one [Aggarwal 2010a]; (5aR,7aS,8S,12aR)-5a,7a-dimethyl-2-oxooctadecahydrocyclopenta[5,6]naphtho[2,1-b]azepin-8-yl acetate [Aggarwal 2010a]; (5aR,9aR,11aS)-1-(3,3-dimethylbutanoyl)-6,9a,11a-trimethyl-1,2,3,3a,3b,4,5,5a,6,9a,9b,10,11,11a-tetradecahydro-7H-indolo[5,4-f]quinolin-7-one [Aggarwal 2010a]; (5aR,9aR,11aS)-1-(3,3-dimethylbutanoyl)-6,9a,11a-trimethylhexadecahydro-7H-indolo[5,4-f]quinolin-7-one [Aggarwal 2010a]; (5aR,9aR,11aS)-1-(3,3-dimethylbutanoyl)-9a,11a-dimethyl-1,2,3,3a,3b,4,5,5a,6,9a,9b,10,11,11a-tetradecahydro-7H-indolo[5,4-f]quinolin-7-one [Aggarwal 2010a]; (5aR,9aR,11aS)-1-(3,3-dimethylbutanoyl)-9a,11a-dimethylhexadecahydro-7H-indolo[5,4-f]quinolin-7-one [Aggarwal 2010a]; (6aR,7S,9aR,11aS)-7-hydroxy-1,9a,11a-trimethylhexadecahydro-2H-indeno[5,4-f]quinolin-2-one [Aggarwal 2010a]; (6aS,10aS,12aS)-1,10a,12a-trimethylhexadecahydronaphtho[2,1-f]quinoline-2,8-dione [Aggarwal 2010a]; (6aS,7S)-6a-methyl-N-(propan-2-yl)-5,6,6a,7,8,9,9a,9b-octahydro-4bH-indeno[5,4-f]isoquinoline-7-carboxamide 2-oxide [Aggarwal 2010a]; (6aS,7S)-N,N-diethyl-6a-methyl-5,6,6a,7,8,9,9a,9b-octahydro-4bH-indeno[5,4-f]isoquinoline-7-carboxamide 2-oxide [Aggarwal 2010a]; (6aS,8S,10aS,12aS)-8-hydroxy-1,10a,12a-trimethylhexadecahydronaphtho[2,1-f]quinolin-2(1H)-one [Aggarwal 2010a]

References:
[Woelfling 2004] Woelfling, J.; Hackler, L.; Mernyak, E.; Schneider, G.; Toth, I.; Szecsi, M.; Julesz, J.; Sohar, P.; Csampai, A. Neighboring group participation. Part 15. Stereoselective synthesis of some steroidal tetrahydrooxazin-2-ones, as novel presumed inhibitors of human 5alpha-reductase (2004), Steroids, 69, 451-460.
[Park Jun-Seon 2006] Park Jun-Seon, P.J.; Yeom Myeong-Hoo, Y.M.; Park Won-Seo, P.W.; Joo Kyung-M, J.K.; Rho Ho-Si, R.H.; Kim Duck He, K.D.; Chang Ih Seo, C.I. Enzymatic hydrolysis of green tea seed extract and its activity on 5alpha-reductase inhibition (2006), Biosci. Biotechnol. Biochem., 70, 387-394.
[Titus 2005] Titus, M.A.; Gregory, C.W.; Ford, O.H.; Schell, M.J.; Maygarden, S.J.; Mohler, J.L. Steroid 5alpha-reductase isozymes I and II in recurrent prostate cancer (2005), Clin. Cancer Res., 11, 4365-4371.
[Skalba 2006] Skalba, P.; Dabkowska-Huc, A.; Kazimierczak, W.; Samojedny, A.; Samojedny, M.P.; Chelmicki, Z. Content of 5-alpha-reductase (type 1 and type 2) mRNA in dermal papillae from the lower abdominal region in women with hirsutism (2006), Clin. Exp. Dermatol., 31, 564-570.
[Kim Sung Hoo 2006] Kim Sung Hoo, K.S.; Kim Kun Su, K.K.; Kim Gu Hwa, K.G.; Kang Byung Moo, K.B.; Yoo Han Woo, Y.H. A novel frameshift mutation in the 5alpha-reductase type 2 gene in Korean sisters with male pseudohermaphroditism (2006), Fertil. Steril., 85(750), e9-e12.
[Elzanaty 2006] Elzanaty, S.; Giwercman, Y.L.; Giwercman, A. Significant impact of 5alpha-reductase type 2 polymorphisms on sperm concentration and motility (2006), Int. J. Androl., 29, 414-420.
[Festuccia 2005] Festuccia, C.; Angelucci, A.; Gravina, G.L.; Muzi, P.; Vicentini, C.; Bologna, M. Effects of 5 alpha reductase inhibitors on androgen-dependent human prostatic carcinoma cells (2005), J. Cancer Res. Clin. Oncol., 131, 243-254.
[Salem 2006] Salem, O.I.; Frotscher, M.; Scherer, C.; Neugebauer, A.; Biemel, K.; Streiber, M.; Maas, R.; Hartmann, R.W. Novel 5alpha-reductase inhibitors: synthesis, structure-activity studies, and pharmacokinetic profile of phenoxybenzoylphenyl acetic acids (2006), J. Med. Chem., 49, 748-759.
[Lou 2005] Lou, Y.R.; Murtola, T.; Tuohimaa, P. Regulation of aromatase and 5alpha-reductase by 25-hydroxyvitamin D(3), 1alpha,25-dihydroxyvitamin D(3), dexamethasone and progesterone in prostate cancer cells (2005), J. Steroid Biochem. Mol. Biol., 94, 151-157.
[Gleave 2006] Gleave, M.; Qian, J.; Andreou, C.; Pommerville, P.; Chin, J.; Casey, R.; Steinhoff, G.; Fleshner, N.; Bostwick, D.; Thomas, L.; Rittmaster, R. The effects of the dual 5alpha-reductase inhibitor dutasteride on localized prostate cancer - results from a 4-month pre-radical prostatectomy study (2006), Prostate, 66, 1674-1685.
[Baldinotti 2008] Baldinotti, F.; Majore, S.; Fogli, A.; Marrocco, G.; Ghirri, P.; Vuerich, M.; Tumini, S.; Boscherini, B.; Vetri, M.; Scommegna, S.; Rinaldi, R.; Simi, P.; Grammatico, P. Molecular characterization of 6 unrelated Italian patients with 5alpha-reductase type 2 deficiency (2008), J. Androl., 29, 20-28.
[Amory 2008] Amory, J.K.; Anawalt, B.D.; Matsumoto, A.M.; Page, S.T.; Bremner, W.J.; Wang, C.; Swerdloff, R.S.; Clark, R.V. The effect of 5alpha-reductase inhibition with dutasteride and finasteride on bone mineral density, serum lipoproteins, hemoglobin, prostate specific antigen and sexual function in healthy young men (2008), J. Urol., 179, 2333-2338.
[Paz-y-Min 2009] Paz-y-Min, C.; Witte, T.; Robles, P.; Llumipanta, W.; Diaz, M.; Arevalo, M. Association among polymorphisms in the steroid 5alpha-reductase type II (SRD5A2) gene, prostate cancer risk, and pathologic characteristics of prostate tumors in an Ecuadorian population (2009), Cancer Genet. Cytogenet., 189, 71-76.
[Langlois 2010] Langlois, V.S.; Zhang; D.; Cooke, G.M.; Trudeau, V.L. Evolution of steroid-5alpha-reductases and comparison of their function with 5beta-reductase (2010), Gen. Comp. Endocrinol., 166, 489-497.
[Ko 2010] Ko, J.M.; Cheon, C.-K.; Kim, G.-H.; Kim, S.H.; Kim, K.S.; Yoo, H.-W. Clinical characterization and analysis of the SRD5A2 gene in six Korean patients with 5alpha-reductase type 2 deficiency (2010), Horm. Res. Paediatr., 73, 41-48.
[Tóth 1996] Tóth, I.; Szécsi, M.; Julesz, J.; Faredin, I.; Behnke, B. In vitro inhibition of testicular delta 5-3 beta-hydroxysteroid dehydrogenase and prostatic 5 alpha-reductase activities in rats and humans by strogen forte extract (1996), Int. Urol. Nephrol., 28, 337-348.
[Kim 2009] Kim, S.; Ma, E. Synthesis of pregnane derivatives, their cytotoxicity on LNCap and PC-3 cells, and screening on 5alpha-reductase inhibitory activity (2009), Molecules, 14, 4655-4668.
[Thomas 2009] Thomas, L.N.; Douglas, R.C.; Rittmaster, R.S.; Too, C.K.L. Overexpression of 5alpha-reductase type1 increases sensitivity of prostate cancer cells to low concentrations of testosterone (2009), Prostate, 69, 595-602.
[Gupta 2010] Gupta, S.; Wang, Y.; Ramos-Garcia, R.; Shevrin, D.; Nelson, J.B.; Wang, Z. Inhibition of 5alpha-reductase enhances testosterone-induced expression of U19/Eaf2 tumor suppressor during the regrowth of LNCaP xenograft tumor in nude mice (2010), Prostate, 70, 1575-1585.
[Aggarwal 2010a] Aggarwal, S.; Thareja, S.; Verma, A.; Bhardwaj, T.R.; Kumar, M. An overview on 5alpha-reductase inhibitors (2010), Steroids, 75, 109-153.
[Aggarwal 2010b] Aggarwal, S.; Thareja, S.; Bhardwaj, T.R.; Kumar, M. Self-organizing molecular field analysis on pregnane derivatives as human steroidal 5alpha-reductase inhibitors (2010), Steroids, 75, 411-418.
[Park 2006] Park, J.S.; Yeom, M.H.; Park, W.S.; Joo, K.M.; Rho, H.S.; Kim, D.H.; Chang, I.S. Enzymatic hydrolysis of green tea seed extract and its activity on 5alpha-reductase inhibition (2006), Biosci. Biotechnol. Biochem., 70, 387-94.
[Kim 2014] Kim, J.; Lee, J.; Yoon, H.; Kim, Y.; Jun, W.; Hwang, K.; Cha, M.; Lee, Y. Inhibitory effect of curcuma longa L. extracts on 5-alpha reductase II activity (2014), J. Korean Soc. Food Sci. Nutr., 43, 318-322.
[Li 2013] Li, Q.; Zhu, Y.; He, J.; Wang, M.; Zhu, M.; Shi, T.; Qiu, L.; Ye, D.; Wei, Q. Steroid 5-alpha-reductase type 2 (SRD5A2) V89L and A49T polymorphisms and sporadic prostate cancer risk: a meta-analysis (2013), Mol. Biol. Rep., 40, 3597-3608.